Organism: Mus musculus
Source: TRRUST v2
Content: regulatory links found by sentence-based text mining and checked by hand

Activated targets (2):
- Scn8a (sodium channel, voltage-gated, type VIII, alpha): PMID 17924165
- Tph2 (tryptophan hydroxylase 2): PMID 17613521

Repressed targets (10):
- Penk (preproenkephalin): PMID 21832040
- Srrm4 (serine/arginine repetitive matrix 4): PMID 21884984
- Brinp1 (bone morphogenic protein/retinoic acid inducible neural specific 1): PMID 15857687
- Gjd2 (gap junction protein, delta 2): PMID 14565956
- Oprm1 (opioid receptor, mu 1): PMID 15322094, 17130167, 20357131
- Npas4 (neuronal PAS domain protein 4): PMID 24291638
- Bdnf (brain derived neurotrophic factor): PMID 18075316, 21832040
- Grin2b (glutamate receptor, ionotropic, NMDA2B (epsilon 2)): PMID 15755907
- Celsr3 (cadherin, EGF LAG seven-pass G-type receptor 3): PMID 25113559
- Kcnn4 (potassium intermediate/small conductance calcium-activated channel, subfamily N, member 4): PMID 16209944

Targets, direction not stated (3):
- Bsx (brain specific homeobox): PMID 17944879
- Cacna1h (calcium channel, voltage-dependent, T type, alpha 1H subunit): PMID 22431737
- Dyrk1a (dual-specificity tyrosine phosphorylation regulated kinase 1a): PMID 21252229

Transcription factor: Rest (RE1-silencing transcription factor)
